Lipoprotein biosynthesis (signal peptide cleavage) in Ligilactobacillus salivarius (strain UCC118) (Lactobacillus salivarius)

Class: Protein modification

Member: Lipoprotein signal peptidase, gene lspA (LSL_0825), UniProt Q1WTX7, EC 3.4.23.36
  Release of signal peptides from bacterial membrane prolipoproteins. Hydrolyzes -Xaa-Yaa-Zaa-|-(S,diacylglyceryl)Cys-, in which Xaa is hydrophobic (preferably Leu), and Yaa (Ala or Ser) and Zaa (Gly or Ala) have small, neutral side chains.
  Location: Cell membrane; Multi-pass membrane protein
  Function: This protein specifically catalyzes the removal of signal peptides from prolipoproteins.
  Evidence for the pathway: by sequence model
